An enzyme

Name of this enzyme: Deleted entry
EC 1.16.1.3
Class: Oxidoreductases > Oxidizing metal ions > With NAD+ or NADP+ as acceptor

[Comment]
  Deleted entry: aquacobalamin reductase. This entry has been deleted since no specific enzyme catalysing this activity has been identified and it has been shown that aquacobalamin is efficiently reduced by free dihydroflavins and by non-specific reduced flavoproteins.

[History]
  EC 1.16.1.3 created 1972 as EC 1.6.99.8, transferred 2002 to EC 1.16.1.3, modified 2020, deleted 2020
